BLASING_4H-CARBON-FIXCATION_UP
Arabidopsis thaliana, PlantGSEA

Induced-4h-carbon fixcation (Table S 6 PubmedID:16299223)

The diurnal cycle strongly influences many plant metabolic and physiological processes. Arabidopsis thaliana rosettes were harvested six times during 12-h-light/12-h-dark treatments to investigate changes in gene expression using atH1 arrays. Diagnostic gene sets were identified from published or in-house expression profiles of the response to light, sugar, nitrogen, and water deficit in seedlings and 4 h of darkness or illumination at ambient or compensation point [CO2]. Many sugar-responsive genes showed large diurnal expression changes, whose timing matched that of the diurnal changes of sugars. A set of circadian-regulated genes also showed large diurnal changes in expression. Comparison of published results from a free-running cycle with the diurnal changes in Columbia-0 (Col-0) and the starchless phosphoglucomutase (pgm) mutant indicated that sugars modify the expression of up to half of the clock-regulated genes. Principle component analysis identified genes that make large contributions to diurnal changes and confirmed that sugar and circadian regulation are the major inputs in Col-0 but that sugars dominate the response in pgm. Most of the changes in pgm are triggered by low sugar levels during the night rather than high levels in the light, highlighting the importance of responses to low sugar in diurnal gene regulation. We identified a set of candiDate regulatory genes that show robust responses to alterations in sugar levels and change markedly during the diurnal cycle.

Authors: Liming Lai and Xijin Ge
Collection: Literature

Genes (199):
AT3G52170, AT5G27140, AT1G29660, AT2G32220, HDA3, SWA1, OLI2, UGT74B1, EXPA5, emb1796, WDR55, AT3G13230, ENODL19, RFC3, AT1G28395, AT3G11964, EMB3108, AT2G37990, AT1G20950, PRMT3, ECB2, iPGAM1, MCM2, AT1G69070, GR-RBP3,
AT4G31210, FLA16, AT2G34357, AR192, EDA25, AT1G31690, HB2, AT1G29250, AT2G18330, AT1G73600, RACK1B_AT, TPS5, AT1G52930, MCM3, PDE340, AT3G06035, SOFL1, HSP60-3A, AT1G09200, TIM13, EXPB1, PCNA1, AT5G54970, AT4G00600, CNX1,
FLN2, PUR5, EMB3012, AT5G01790, ERD3, AT1G07070, CB5-C, HDT4, AT4G02400, AT4G12600, AT5G41670, AT2G37400, AT1G68600, AT3G59670, XTH7, AT1G04040, AT1G08580, MYB28, MSL10, AT3G57490, RNR1, AT5G07030, AT5G40830, RRP4, ETG1,
GSTF12, AT5G63180, NRP1, BAT5, CYP710A2, AT3G15680, AT3G06680, cpHsc70-2, EMB2001, AT4G04940, AT3G52040, AT2G37690, AT4G30800, AT3G51870, MCM4, RPA70B, NAP57, AT5G03350, AT5G15740, TSO2, Cpn60beta2, GH9C2, AT3G19370, CYP79B2, ATCSLA09,
AT1G64880, HTB2, SAHH2, AK-HSDH I, AGP15, AT5G50740, AT1G80130, PPR596, AT5G20160, AT4G31810, AT3G10530, AT3G18600, NAS1, PRL, AT4G30650, DRT100, AT4G25730, MTO3, LYM3, TIM50, SOT17, HSP60-2, BGLU47, DFR, BARD1,
GH9B8, AT4G02930, AT3G58660, AT2G40360, PRMT1A, AT3G15460, FLA2, AT3G06530, XTH31, AT4G10270, FMO GS-OX3, AT5G62440, BAM5, CDT1A, TBL26, AT3G16780, CYP79F2, AT5G05990, AT3G56370, YAO, NOP56, RACK1C_AT, AT5G10390, AT3G21300, AT4G28450,
IPMI1, NDL2, LDOX, AT4G38100, AT3G05060, RBL, GRP4, AT3G03060, FKBP53, HD2B, MYB34, DUT1, IPMI2, ATRPAC42, ECT3, AT4G30020, TT4, AT1G06000, AT5G27390, FIB2, AT5G11240, NUC-L1, IMS2, AT3G02650, AT1G06720,
AT1G48570, AT4G22870, AT2G27775, MYB29, AT3G61820, AT1G31660, AT5G27120, AT1G67750, AT1G56050, GSTU20, AT2G05140, AT3G23940, QUL2, PPAN, AT1G67120, AT5G02050, MLP423, AT5G46580, NPSN11, XPL1, ROC2, AT3G54400, AKN2, XTH8
